CPA1 (Homo sapiens): relations recorded in Recon X
Pathway Commons derived these pairs by rule from the database's reactions. Any PMIDs belong to those reactions, and may not test the pair.

CPA1 catalyses a step that follows the step catalysed by ABCA1 [PMID 200, 1309362, 1800960, 10574970, 14770309, 14770310 and 1 more]; CPA2 [PMID 1309362, 1800960]; CPA6 [PMID 1309362, 1800960]; SLC3A1 [PMID 1309362, 1800960, 10958334, 11546643, 18195088, 19184091]; SLC3A2 [PMID 200, 1309362, 1800960, 10574970, 12634921, 14770309 and 3 more]; SLC43A1 [PMID 1309362, 1800960, 12930836, 14624363, 15659399]; SLC43A2 [PMID 1309362, 1800960, 12930836, 14624363, 15659399]; SLC7A5 [PMID 1309362, 1800960, 12634921, 14770309, 14770310, 19035290]; SLC7A6 [PMID 1309362, 1800960, 14770309, 14770310]; SLC7A8 [PMID 200, 1309362, 1800960, 10574970, 14770309, 14770310 and 1 more]; SLC7A9 [PMID 1309362, 1800960, 10958334, 11546643, 18195088, 19184091]; TPSAB1 [PMID 1309362, 1800960]; TPSB2 [PMID 1309362, 1800960]; TPSD1 [PMID 1309362, 1800960].
CPA1 catalyses a step that precedes the step catalysed by ABCA1 [PMID 200, 1309362, 1800960, 10574970, 14770309, 14770310 and 1 more]; CPA2 [PMID 1309362, 1800960]; CPA6 [PMID 1309362, 1800960]; SLC38A1 [PMID 1309362, 1348489, 1376926, 1800960, 7534987, 8954799 and 9 more]; SLC38A4 [PMID 1309362, 1348489, 1376926, 1800960, 7534987, 8954799 and 9 more]; SLC3A2 [PMID 200, 1309362, 1348489, 1376926, 1800960, 7534987 and 14 more]; SLC43A1 [PMID 1309362, 1800960, 12930836, 14624363, 15659399]; SLC43A2 [PMID 1309362, 1800960, 12930836, 14624363, 15659399]; SLC6A14 [PMID 1309362, 1348489, 1376926, 1800960, 7534987, 8954799 and 10 more]; SLC7A1 [PMID 1309362, 1348489, 1376926, 1800960, 7534987, 8954799 and 9 more]; SLC7A2 [PMID 1309362, 1348489, 1376926, 1800960, 7534987, 8954799 and 9 more]; SLC7A3 [PMID 1309362, 1348489, 1376926, 1800960, 7534987, 8954799 and 9 more]; SLC7A5 [PMID 1309362, 1800960, 14770309, 14770310]; SLC7A6 [PMID 1309362, 1800960, 11546643, 14770309, 14770310, 18195088]; SLC7A7 [PMID 1309362, 1800960, 11546643, 18195088]; SLC7A8 [PMID 200, 1309362, 1800960, 10574970, 14770309, 14770310 and 1 more]; TPSAB1 [PMID 1309362, 1800960]; TPSB2 [PMID 1309362, 1800960]; TPSD1 [PMID 1309362, 1800960].
CPA1 controls consumption of L-leucine [PMID 1309362, 1800960]; Neuromedin N [PMID 1309362]; Neuromedin N (1-4) [PMID 1309362]; kinetensin (1-8) [PMID 1800960].
CPA1 controls production of L-leucine [PMID 1309362, 1800960]; Neuromedin N [PMID 1309362]; Neuromedin N (1-4) [PMID 1309362]; kinetensin (1-8) [PMID 1800960].